EC 3.1.1.101: poly(ethylene terephthalate) hydrolase (BRENDA) (part 2 of 2)

Application (continued):
- environmental protection (a dual enzyme system composed of a polyester hydrolase and a carboxylesterase enhances the biocatalytic degradation of polyethylene terephthalate films. Since the enzymatic PET hydrolysis is inhibited by the degradation intermediate 4-[(2-hydroxyethoxy)carbonyl]benzoate, a dual enzyme system consisting of a polyester hydrolase and the immobilized carboxylesterase TfCa from Thermobifida fusca KW3 is employed for the hydrolysis of PET films at 60°C. HPLC analysis of the reaction products obtained after 24 h of hydrolysis shows an increased amount of soluble products with a lower proportion of 4-[(2-hydroxyethoxy)carbonyl]benzoate in the presence of the immobilized carboxylesterase TfCa. The results indicate a continuous hydrolysis of the inhibitory 4-[(2-hydroxyethoxy)carbonyl]benzoate by the immobilized carboxylesterase TfCa and demonstrate its advantage as a second biocatalyst in combination with a polyester hydrolase for an efficient degradation oft PET films); Thermobifida fusca [Barth 2016b]
- environmental protection (bioconversion of plastics); Ideonella sakaiensis [Han 2017]
- environmental protection (the enzyme can offer an important contribution towards a future sustainable closed loop plastic recycling industry); Ideonella sakaiensis [Liu 2018]
- environmental protection (the enzyme is a potential tool to solve the issue of polyester plastic pollution); Ideonella sakaiensis [Ma 2018]
- environmental protection (the investigation of structure/function relationships can be used to guide further protein engineering to more effectively depolymerize PET and other synthetic polymers, thus informing a biotechnological strategy to help remediate the environmental scourge of plastic accumulation in nature); Ideonella sakaiensis [Austin 2018]

Names used:
- cut-2.KW3; Thermobifida fusca [Roth 2014]
- Cut1; Thermobifida fusca [Then 2015]
- Cut2; Thermobifida fusca [Wei 2014b]
- cut_1.KW3; Thermobifida fusca [Then 2015]
- cutinase; Thermobifida fusca [Roth 2014]
- cutinase 1; Thermobifida cellulosilytica [Gamerith 2017]
- ISF6_4831; Ideonella sakaiensis [Yoshida 2016]
- LC-cutinase; uncultured bacterium [Barth 2016a]
- Lcc; uncultured bacterium [Barth 2016a]
- PET hydrolase; Ideonella sakaiensis [Furukawa 2018]
- PETase; Ideonella sakaiensis, Sus scrofa, Triticum aestivum, Pseudomonas fluorescens, Rhizopus arrhizus, Burkholderia cepacia, Humicola insolens, Aspergillus oryzae, Diutina rugosa, Rhizopus niveus, Rhizomucor miehei, Thermomyces lanuginosus, Moesziomyces antarcticus [Yoshida 2016, Seo 2018, Fecker 2018, Liu 2018, Furukawa 2018, Ma 2018, Chen 2018, Huang 2018, de Castro 2017, Joo 2018, Austin 2018]
- Tcur_0390; Thermomonospora curvata [Wei 2014a]
- Tcur_1278; Thermomonospora curvata [Wei 2014a]
- TfCut2; Thermobifida fusca [Wei 2016b, Barth 2016b]

References:
[Wei 2014a] Wei, R.; Oeser, T.; Then, J.; Kühn, N.; Barth, M.; Schmidt, J.; Zimmermann, W. Functional characterization and structural modeling of synthetic polyester-degrading hydrolases from Thermomonospora curvata (2014), AMB Express, 4, 1-10.
[Roth 2014] Roth, C.; Wei, R.; Oeser, T.; Then, J.; Foellner, C.; Zimmermann, W.; Straeter, N. Structural and functional studies on a thermostable polyethylene terephthalate degrading hydrolase from Thermobifida fusca (2014), Appl. Microbiol. Biotechnol., 98, 7815-7823.
[Then 2015] Then, J.; Wei, R.; Oeser, T.; Barth, M.; Belisario-Ferrari, M.R.; Schmidt, J.; Zimmermann, W. Ca2+ and Mg2+ binding site engineering increases the degradation of polyethylene terephthalate films by polyester hydrolases from Thermobifida fusca (2015), Biotechnol. J., 10, 592-598.
[Barth 2016a] Barth, M.; Honak, A.; Oeser, T.; Wei, R.; Belisario-Ferrari, M.R.; Then, J.; Schmidt, J.; Zimmermann, W. A dual enzyme system composed of a polyester hydrolase and a carboxylesterase enhances the biocatalytic degradation of polyethylene terephthalate films (2016), Biotechnol. J., 11, 1082-1087.
[Wei 2014b] Wei, R.; Oeser, T.; Barth, M.; Weigl, N.; Lübs, A.; Schulz-Siegmund, M.; Hacker, M.; Zimmermann, W. Turbidimetric analysis of the enzymatic hydrolysis of polyethylene terephthalate nanoparticles (2014), J. Mol. Catal. B, 103, 72-78.
[Yoshida 2016] Yoshida, S.; Hiraga, K.; Takehana, T.; Taniguchi, I.; Yamaji, H.; Maeda, Y.; Toyohara, K.; Miyamoto, K.; Kimura, Y.; Oda, K. A bacterium that degrades and assimilates poly(ethylene terephthalate) (2016), Science, 351, 1196-1199.
[Seo 2018] Seo, H.; Kim, S.; Son, H.F.; Sagong, H.Y.; Joo, S.; Kim, K.J. Production of extracellular PETase from Ideonella sakaiensis using sec-dependent signal peptides in E. coli (2018), Biochem. Biophys. Res. Commun., 508, 250-255 .
[Fecker 2018] Fecker, T.; Galaz-Davison, P.; Engelberger, F.; Narui, Y.; Sotomayor, M.; Parra, L.P.; Ramirez-Sarmiento, C.A. Active site flexibility as a hallmark for efficient PET degradation by I. sakaiensis PETase (2018), Biophys. J., 114, 1302-1312 .
[Wei 2016b] Wei, R.; Oeser, T.; Schmidt, J.; Meier, R.; Barth, M.; Then, J.; Zimmermann, W. Engineered bacterial polyester hydrolases efficiently degrade polyethylene terephthalate due to relieved product inhibition (2016), Biotechnol. Bioeng., 113, 1658-1665 .
[Barth 2016b] Barth, M.; Honak, A.; Oeser, T.; Wei, R.; Belisario-Ferrari, M.R.; Then, J.; Schmidt, J.; Zimmermann, W. A dual enzyme system composed of a polyester hydrolase and a carboxylesterase enhances the biocatalytic degradation of polyethylene terephthalate films (2016), Biotechnol. J., 11, 1082-1087 .
[Liu 2018] Liu, B.; He, L.; Wang, L.; Li, T.; Li, C.; Liu, H.; Luo, Y.; Bao, R. Protein crystallography and site-direct mutagenesis analysis of the poly(ethylene terephthalate) hydrolase PETase from Ideonella sakaiensis (2018), ChemBioChem, 19, 1471-1475 .
[Furukawa 2018] Furukawa, M.; Kawakami, N.; Oda, K.; Miyamoto, K. Acceleration of enzymatic degradation of poly(ethylene terephthalate) by surface coating with anionic surfactants (2018), ChemSusChem, 11, 4018-4025 .
[Ma 2018] Ma, Y.; Yao, M.; Li, B.; Ding, M.; He, B.; Chen, S.; Zhou, X.; Yuan, Y. Enhanced poly(ethylene terephthalate) hydrolase activity by protein engineering (2018), Engineering, 4, 888-893 .
[Chen 2018] Chen, C.C.; Han, X.; Ko, T.P.; Liu, W.; Guo, R.T. Structural studies reveal the molecular mechanism of PETase (2018), FEBS J., 285, 3717-3723 .
[Gamerith 2017] Gamerith, C.; Vastano, M.; Ghorbanpour, S.M.; Zitzenbacher, S.; Ribitsch, D.; Zumstein, M.T.; Sander, M.; Herrero Acero, E.; Pellis, A.; Guebitz, G.M. Enzymatic degradation of aromatic and aliphatic polyesters by P. pastoris expressed cutinase 1 from Thermobifida cellulosilytica (2017), Front. Microbiol., 8, 938 .
[Huang 2018] Huang, X.; Cao, L.; Qin, Z.; Li, S.; Kong, W.; Liu, Y. Tat-independent secretion of polyethylene terephthalate hydrolase PETase in Bacillus subtilis 168 mediated by its native signal peptide (2018), J. Agric. Food Chem., 66, 13217-13227 .
[de Castro 2017] de Castro, A.M.; Carniel, A.; Nicomedes Junior, J.; da Conceicao Gomes, A.; Valoni, E. Screening of commercial enzymes for poly(ethylene terephthalate) (PET) hydrolysis and synergy studies on different substrate sources (2017), J. Ind. Microbiol. Biotechnol., 44, 835-844 .
[Han 2017] Han, X.; Liu, W.; Huang, J.W.; Ma, J.; Zheng, Y.; Ko, T.P.; Xu, L.; Cheng, Y.S.; Chen, C.C.; Guo, R.T. Structural insight into catalytic mechanism of PET hydrolase (2017), Nat. Commun., 8, 2106 .
[Joo 2018] Joo, S.; Cho, I.; Seo, H.; Son, H.; Sagong, H.; Shin, T.; Choi, S.; Lee, S.; Kim, K. Structural insight into molecular mechanism of poly(ethylene terephthalate) degradation (2018), Nat. Commun., 9, 382 .
[Austin 2018] Austin, H.P.; Allen, M.D.; Donohoe, B.S.; Rorrer, N.A.; Kearns, F.L.; Silveira, R.L.; Pollard, B.C.; Dominick, G.; Duman, R.; El Omari, K.; Mykhaylyk, V.; Wagner, A.; Michener, W.E.; Amore, A.; Skaf, M.S.; Crowley, M.F.; Thorne, A.W.; Johnson, C.W.; Woodcock, H.L.; McGeehan, J.E.; Beckham, G.T. Characterization and engineering of a plastic-degrading aromatic polyesterase (2018), Proc. Natl. Acad. Sci. USA, 115, E4350-E4357 .